# SPR
Type: protein
Organism: Homo sapiens
Identifier: P35270
Protein name: Sepiapterin reductase

Curated causal relations that act on it:
- CAMK2G (Calcium/calmodulin-dependent protein kinase type II subunit gamma) acts, with unknown effect, on SPR by phosphorylation at Ser213 (QQLARETsVDPDMRK).
  Evidence (PMID 11825621): Phosphorylation sites of rat sepiapterin reductase (rSPR) by Ca2+/calmodulin-dependent protein kinase II were determined in the present study. Using specific monoclonal anti-phospho-Ser and -Thr antibodies, we found that only Ser residues of rSPR were phosphorylated. We constructed several point mutants of SPR by systematically replacing the three Ser residues by Ala ones. These mutants showed that all three Ser residues, i.e. S46, S196, and S214, of rSPR were phosphorylated. We also recognized that only Ser-213 of human SPR was phosphorylated.